L-arginine degradation via AST pathway in Shewanella sp. (strain MR-7)

Class: Amino-acid degradation

Sub-pathway: L-glutamate and succinate from L-arginine
Step 5 of 5: Succinylglutamate desuccinylase, gene astE (Shewmr7_1946), UniProt Q0HVC0, EC 3.5.1.96
  N-succinyl-L-glutamate + H2O = L-glutamate + succinate [RHEA:15169]
  Cofactors: Zn(2+)
  Function: Transforms N(2)-succinylglutamate into succinate and glutamate.
  Evidence for the pathway: by sequence model
